Reaction: 1-Dehydro-[6]-gingerdione <=> [6]-Gingerol
KEGG reaction R08800

Equation:
1-Dehydro-[6]-gingerdione <=> [6]-Gingerol

Compounds:
- [6]-Gingerol (C10462, C17H26O4)
- 1-Dehydro-[6]-gingerdione (C17746, C17H22O4)

Substrate-product pairs:
- [6]-Gingerol / 1-Dehydro-[6]-gingerdione (RC02358)

Pathways:
- Stilbenoid, diarylheptanoid and gingerol biosynthesis (map00945)
- Biosynthesis of secondary metabolites (map01110)

Comment:
- several steps reaction
- reductase(s)
- incomplete reaction (unidentified donors)
